FLYWCH1: pathway-derived functional interactions
Reactome functional interaction network. Organism: Homo sapiens.

- FLYWCH1 is acted on by [expression control] PAX5.